RHEA:21588: N-acetyl-gamma-glutamyl-phosphate reductase (part 1 of 2)

Enzyme classification: EC 1.2.1.38, N-acetyl-gamma-glutamyl-phosphate reductase
Equation: N-acetyl-L-glutamate 5-semialdehyde + phosphate + NADP(+) = N-acetyl-L-glutamyl 5-phosphate + NADPH + H(+)
Left side:
- N-acetyl-L-glutamate 5-semialdehyde [2-acetamido-5-oxopentanoate]: CHEBI:29123; formula C7H10NO4, charge -1; SMILES CC(=O)N[C@@H](CCC=O)C(=O)[O-]
- phosphate [hydrogenphosphate]: CHEBI:43474; formula HO4P, charge -2; SMILES O=P([O-])([O-])O
- NADP(+) [NADP(3−)]: CHEBI:58349; formula C21H25N7O17P3, charge -3; SMILES NC(=O)c1ccc[n+]([C@@H]2O[C@H](COP(=O)([O-])OP(=O)([O-])OC[C@H]3O[C@@H](n4cnc5c(N)ncnc54)[C@H](OP(=O)([O-])[O-])[C@@H]3O)[C@@H](O)[C@H]2O)c1
Right side:
- N-acetyl-L-glutamyl 5-phosphate [N-acetyl-L-γ-glutamyl phosphate(3−)]: CHEBI:57936; formula C7H9NO8P, charge -3; SMILES CC(=O)N[C@@H](CCC(=O)OP(=O)([O-])[O-])C(=O)[O-]
- NADPH [NADPH(4−)]: CHEBI:57783; formula C21H26N7O17P3, charge -4; SMILES NC(=O)C1=CN([C@@H]2O[C@H](COP(=O)([O-])OP(=O)([O-])OC[C@H]3O[C@@H](n4cnc5c(N)ncnc54)[C@H](OP(=O)([O-])[O-])[C@@H]3O)[C@@H](O)[C@H]2O)C=CC1
- H(+) [hydron]: CHEBI:15378; formula H, charge 1; SMILES [H+]
Reaction SMILES (left to right): CC(=O)N[C@@H](CCC=O)C(=O)[O-].O=P([O-])([O-])O.NC(=O)C1=CC=C[N+]([C@@H]2O[C@H](COP(=O)([O-])OP(=O)([O-])OC[C@H]3O[C@@H](N4C=NC5=C4N=CN=C5N)[C@H](OP(=O)([O-])[O-])[C@@H]3O)[C@@H](O)[C@H]2O)=C1>>CC(=O)N[C@@H](CCC(=O)OP(=O)([O-])[O-])C(=O)[O-].NC(=O)C1=CN([C@@H]2O[C@H](COP(=O)([O-])OP(=O)([O-])OC[C@H]3O[C@@H](N4C=NC5=C4N=CN=C5N)[C@H](OP(=O)([O-])[O-])[C@@H]3O)[C@@H](O)[C@H]2O)C=CC1.[H+]
Status: approved, chemically balanced.
Gene Ontology function: GO:0003942 N-acetyl-gamma-glutamyl-phosphate reductase (NADP+) activity
Cross-references: EcoCyc N-ACETYLGLUTPREDUCT-RXN; MetaCyc N-ACETYLGLUTPREDUCT-RXN; KEGG R03443

Enzymes curated in Swiss-Prot (397 proteins, 394 organisms):
- Escherichia coli (strain K12): argC, N-acetyl-gamma-glutamyl-phosphate reductase (P11446; experimental; PMID:13863980)
- Saccharomyces cerevisiae (strain ATCC 204508 / S288c) (Baker's yeast): ARG5,6, Protein ARG5,6, mitochondrial (Q01217; physiological direction left-to-right; experimental; PMID:1851947)
- Schizosaccharomyces pombe (strain 972 / ATCC 24843) (Fission yeast): arg11, Protein arg11, mitochondrial (P31318; experimental; PMID:1313366)
- Acaryochloris marina (strain MBIC 11017): argC, N-acetyl-gamma-glutamyl-phosphate reductase (B0CD68; by sequence model)
- Acetivibrio thermocellus (strain ATCC 27405 / DSM 1237 / JCM 9322 / NBRC 103400 / NCIMB 10682 / NRRL B-4536 / VPI 7372) (Clostridium thermocellum): argC, N-acetyl-gamma-glutamyl-phosphate reductase (A3DGK5; by sequence model)
- Acidithiobacillus ferrooxidans (strain ATCC 23270 / DSM 14882 / CIP 104768 / NCIMB 8455) (Ferrobacillus ferrooxidans (strain ATCC 23270)): argC, N-acetyl-gamma-glutamyl-phosphate reductase (B7JAI2; by sequence model)
- Acidithiobacillus ferrooxidans (strain ATCC 53993 / BNL-5-31) (Leptospirillum ferrooxidans (ATCC 53993)): argC, N-acetyl-gamma-glutamyl-phosphate reductase (B5EQH6; by sequence model)
- Acidothermus cellulolyticus (strain ATCC 43068 / DSM 8971 / 11B): argC, N-acetyl-gamma-glutamyl-phosphate reductase (A0LUC5; by sequence model)
- Acinetobacter baumannii (strain AB0057): argC, N-acetyl-gamma-glutamyl-phosphate reductase (B7I933; by sequence model)
- Acinetobacter baumannii (strain AB307-0294): argC, N-acetyl-gamma-glutamyl-phosphate reductase (B7H211; by sequence model)
- Acinetobacter baumannii (strain ACICU): argC, N-acetyl-gamma-glutamyl-phosphate reductase (B2I2V4; by sequence model)
- Acinetobacter baumannii (strain ATCC 17978 / DSM 105126 / CIP 53.77 / LMG 1025 / NCDC KC755 / 5377): argC, N-acetyl-gamma-glutamyl-phosphate reductase (A3M5Z6; by sequence model)
- Acinetobacter baumannii (strain AYE): argC, N-acetyl-gamma-glutamyl-phosphate reductase (B0V684; by sequence model)
- Acinetobacter baumannii (strain SDF): argC, N-acetyl-gamma-glutamyl-phosphate reductase (B0VQK3; by sequence model)
- Acinetobacter baylyi (strain ATCC 33305 / BD413 / ADP1): argC, N-acetyl-gamma-glutamyl-phosphate reductase (Q6FCI4; by sequence model)
- Aeromonas hydrophila subsp. hydrophila (strain ATCC 7966 / DSM 30187 / BCRC 13018 / CCUG 14551 / JCM 1027 / KCTC 2358 / NCIMB 9240 / NCTC 8049): argC, N-acetyl-gamma-glutamyl-phosphate reductase (A0KFV0; by sequence model)
- Aeromonas salmonicida (strain A449): argC, N-acetyl-gamma-glutamyl-phosphate reductase (A4SIM2; by sequence model)
- Afipia carboxidovorans (strain ATCC 49405 / DSM 1227 / KCTC 32145 / OM5) (Oligotropha carboxidovorans): argC, N-acetyl-gamma-glutamyl-phosphate reductase (B6JHG4; by sequence model)
- Agrobacterium fabrum (strain C58 / ATCC 33970) (Agrobacterium tumefaciens (strain C58)): argC, N-acetyl-gamma-glutamyl-phosphate reductase (Q8UG00; by sequence model)
- Akkermansia muciniphila (strain ATCC BAA-835 / DSM 22959 / JCM 33894 / BCRC 81048 / CCUG 64013 / CIP 107961 / Muc): argC, N-acetyl-gamma-glutamyl-phosphate reductase (B2UKZ6; by sequence model)
- Aliivibrio fischeri (strain ATCC 700601 / ES114) (Vibrio fischeri): argC, N-acetyl-gamma-glutamyl-phosphate reductase (Q5E2E5; by sequence model)
- Alkalilimnicola ehrlichii (strain ATCC BAA-1101 / DSM 17681 / MLHE-1): argC, N-acetyl-gamma-glutamyl-phosphate reductase (Q0ABJ9; by sequence model)
- Alkaliphilus metalliredigens (strain QYMF): argC, N-acetyl-gamma-glutamyl-phosphate reductase (A6TTJ3; by sequence model)
- Alteromonas mediterranea (strain DSM 17117 / CIP 110805 / LMG 28347 / Deep ecotype): argC, N-acetyl-gamma-glutamyl-phosphate reductase (B4S0H8; by sequence model)
- Aquifex aeolicus (strain VF5): argC, N-acetyl-gamma-glutamyl-phosphate reductase (O67724; by sequence model)
- Arabidopsis thaliana (Mouse-ear cress): At2g19940, Probable N-acetyl-gamma-glutamyl-phosphate reductase, chloroplastic (Q93Z70)
- Archaeoglobus fulgidus (strain ATCC 49558 / DSM 4304 / JCM 9628 / NBRC 100126 / VC-16): argC, N-acetyl-gamma-glutamyl-phosphate reductase (O28208; by sequence model)
- Aromatoleum aromaticum (strain DSM 19018 / LMG 30748 / EbN1) (Azoarcus sp. (strain EbN1)): argC, N-acetyl-gamma-glutamyl-phosphate reductase (Q5P7T9; by sequence model)
- Arthrobacter sp. (strain FB24): argC, N-acetyl-gamma-glutamyl-phosphate reductase (A0JV20; by sequence model)
- Azobacteroides pseudotrichonymphae genomovar. CFP2: argC, N-acetyl-gamma-glutamyl-phosphate reductase (B6YQY8; by sequence model)
- Azotobacter vinelandii (strain DJ / ATCC BAA-1303): argC, N-acetyl-gamma-glutamyl-phosphate reductase (C1DHY0; by sequence model)
- Bacillus amyloliquefaciens (Bacillus velezensis): argC, N-acetyl-gamma-glutamyl-phosphate reductase (Q846B4; by sequence model)
- Bacillus anthracis: argC, N-acetyl-gamma-glutamyl-phosphate reductase (Q81M95; by sequence model)
- Bacillus anthracis (strain A0248): argC, N-acetyl-gamma-glutamyl-phosphate reductase (C3P7R8; by sequence model)
- Bacillus anthracis (strain CDC 684 / NRRL 3495): argC, N-acetyl-gamma-glutamyl-phosphate reductase (C3LJQ9; by sequence model)
- Bacillus cereus (strain 03BB102): argC, N-acetyl-gamma-glutamyl-phosphate reductase (C1ER06; by sequence model)
- Bacillus cereus (strain AH187): argC, N-acetyl-gamma-glutamyl-phosphate reductase (B7HNP9; by sequence model)
- Bacillus cereus (strain ATCC 10987 / NRS 248): argC, N-acetyl-gamma-glutamyl-phosphate reductase (Q731G3; by sequence model)
- Bacillus cereus (strain B4264): argC, N-acetyl-gamma-glutamyl-phosphate reductase (B7HB04; by sequence model)
- Bacillus cereus (strain Q1): argC, N-acetyl-gamma-glutamyl-phosphate reductase (B9IXC9; by sequence model)
- Bacillus cytotoxicus (strain DSM 22905 / CIP 110041 / 391-98 / NVH 391-98): argC, N-acetyl-gamma-glutamyl-phosphate reductase (A7GSF4; by sequence model)
- Bacillus licheniformis (strain ATCC 14580 / DSM 13 / JCM 2505 / CCUG 7422 / NBRC 12200 / NCIMB 9375 / NCTC 10341 / NRRL NRS-1264 / Gibson 46): argC, N-acetyl-gamma-glutamyl-phosphate reductase (Q65LF0; by sequence model)
- Bacillus mycoides (strain KBAB4) (Bacillus weihenstephanensis): argC, N-acetyl-gamma-glutamyl-phosphate reductase (A9VG72; by sequence model)
- Bacillus subtilis (strain 168): argC, N-acetyl-gamma-glutamyl-phosphate reductase (P23715; by sequence model)
- Bacillus thuringiensis subsp. konkukian (strain 97-27): argC, N-acetyl-gamma-glutamyl-phosphate reductase (Q6HE28; by sequence model)
- Bacillus velezensis (strain DSM 23117 / BGSC 10A6 / LMG 26770 / FZB42) (Bacillus amyloliquefaciens subsp. plantarum): argC, N-acetyl-gamma-glutamyl-phosphate reductase (A7Z3A7; by sequence model)
- Bacteroides fragilis (strain ATCC 25285 / DSM 2151 / CCUG 4856 / JCM 11019 / LMG 10263 / NCTC 9343 / Onslow / VPI 2553 / EN-2): argC, N-acetyl-gamma-glutamyl-phosphate reductase (Q5LHZ1; by sequence model)
- Bacteroides fragilis (strain YCH46): argC, N-acetyl-gamma-glutamyl-phosphate reductase (Q64YZ5; by sequence model)
- Bacteroides thetaiotaomicron (strain ATCC 29148 / DSM 2079 / JCM 5827 / CCUG 10774 / NCTC 10582 / VPI-5482 / E50): argC, N-acetyl-gamma-glutamyl-phosphate reductase (Q8A1A7; by sequence model)
- Bifidobacterium animalis subsp. lactis (strain AD011): argC, N-acetyl-gamma-glutamyl-phosphate reductase (B8DU54; by sequence model)
- Bifidobacterium longum (strain DJO10A): argC, N-acetyl-gamma-glutamyl-phosphate reductase (B3DSZ3; by sequence model)
- Bifidobacterium longum (strain NCC 2705): argC, N-acetyl-gamma-glutamyl-phosphate reductase (P59305; by sequence model)
- Bordetella avium (strain 197N): argC, N-acetyl-gamma-glutamyl-phosphate reductase (Q2KV05; by sequence model)
- Bordetella bronchiseptica (strain ATCC BAA-588 / NCTC 13252 / RB50) (Alcaligenes bronchisepticus): argC, N-acetyl-gamma-glutamyl-phosphate reductase (Q7WFC5; by sequence model)
- Bordetella parapertussis (strain 12822 / ATCC BAA-587 / NCTC 13253): argC, N-acetyl-gamma-glutamyl-phosphate reductase (Q7W3Z3; by sequence model)
- Bordetella pertussis (strain Tohama I / ATCC BAA-589 / NCTC 13251): argC, N-acetyl-gamma-glutamyl-phosphate reductase (Q7VUW0; by sequence model)
- Bordetella petrii (strain ATCC BAA-461 / DSM 12804 / CCUG 43448 / CIP 107267 / Se-1111R): argC, N-acetyl-gamma-glutamyl-phosphate reductase (A9I242; by sequence model)
- Brachyspira hyodysenteriae (strain ATCC 49526 / WA1): argC, N-acetyl-gamma-glutamyl-phosphate reductase (C0QYU7; by sequence model)
- Bradyrhizobium sp. (strain BTAi1 / ATCC BAA-1182): argC, N-acetyl-gamma-glutamyl-phosphate reductase (A5EB56; by sequence model)
- Bradyrhizobium sp. (strain ORS 278): argC, N-acetyl-gamma-glutamyl-phosphate reductase (A4Z1S1; by sequence model)
- Brevibacillus brevis (strain 47 / JCM 6285 / NBRC 100599): argC, N-acetyl-gamma-glutamyl-phosphate reductase (C0Z6T1; by sequence model)
- Brucella abortus (strain 2308): argC, N-acetyl-gamma-glutamyl-phosphate reductase (Q2YNE1; by sequence model)
- Brucella abortus (strain S19): argC, N-acetyl-gamma-glutamyl-phosphate reductase (B2S533; by sequence model)
- Brucella abortus biovar 1 (strain 9-941): argC, N-acetyl-gamma-glutamyl-phosphate reductase (Q57DW4; by sequence model)
- Brucella anthropi (strain ATCC 49188 / DSM 6882 / CCUG 24695 / JCM 21032 / LMG 3331 / NBRC 15819 / NCTC 12168 / Alc 37) (Ochrobactrum anthropi): argC, N-acetyl-gamma-glutamyl-phosphate reductase (A6X1V9; by sequence model)
- Brucella canis (strain ATCC 23365 / NCTC 10854 / RM-666): argC, N-acetyl-gamma-glutamyl-phosphate reductase (A9MAG5; by sequence model)
- Brucella melitensis biotype 1 (strain ATCC 23456 / CCUG 17765 / NCTC 10094 / 16M): argC, N-acetyl-gamma-glutamyl-phosphate reductase (Q8YGI8; by sequence model)
- Brucella melitensis biotype 2 (strain ATCC 23457): argC, N-acetyl-gamma-glutamyl-phosphate reductase (C0RIC3; by sequence model)
- Brucella ovis (strain ATCC 25840 / 63/290 / NCTC 10512): argC, N-acetyl-gamma-glutamyl-phosphate reductase (A5VPX1; by sequence model)
- Brucella suis (strain ATCC 23445 / NCTC 10510): argC, N-acetyl-gamma-glutamyl-phosphate reductase (B0CLB5; by sequence model)
- Brucella suis biovar 1 (strain 1330): argC, N-acetyl-gamma-glutamyl-phosphate reductase (P59314; by sequence model)
- Buchnera aphidicola subsp. Acyrthosiphon pisum (strain 5A): argC, N-acetyl-gamma-glutamyl-phosphate reductase (B8D8K6; by sequence model)
- Buchnera aphidicola subsp. Acyrthosiphon pisum (strain APS) (Acyrthosiphon pisum symbiotic bacterium): argC, N-acetyl-gamma-glutamyl-phosphate reductase (P57156; by sequence model)
- Buchnera aphidicola subsp. Acyrthosiphon pisum (strain Tuc7): argC, N-acetyl-gamma-glutamyl-phosphate reductase (B8D6W0; by sequence model)
- Buchnera aphidicola subsp. Schizaphis graminum (strain Sg): argC, N-acetyl-gamma-glutamyl-phosphate reductase (Q8KA61; by sequence model)
- Burkholderia ambifaria (strain ATCC BAA-244 / DSM 16087 / CCUG 44356 / LMG 19182 / AMMD) (Burkholderia cepacia (strain AMMD)): argC, N-acetyl-gamma-glutamyl-phosphate reductase (Q0B5P6; by sequence model)
- Burkholderia cenocepacia (strain ATCC BAA-245 / DSM 16553 / LMG 16656 / NCTC 13227 / J2315 / CF5610) (Burkholderia cepacia (strain J2315)): argC, N-acetyl-gamma-glutamyl-phosphate reductase (B4EG04; by sequence model)
- Burkholderia cenocepacia (strain HI2424): argC, N-acetyl-gamma-glutamyl-phosphate reductase (A0B466; by sequence model)
- Burkholderia lata (strain ATCC 17760 / DSM 23089 / LMG 22485 / NCIMB 9086 / R18194 / 383): argC, N-acetyl-gamma-glutamyl-phosphate reductase (Q38ZT5; by sequence model)
- Burkholderia orbicola (strain AU 1054): argC, N-acetyl-gamma-glutamyl-phosphate reductase (Q1BK31; by sequence model)
- Burkholderia orbicola (strain MC0-3): argC, N-acetyl-gamma-glutamyl-phosphate reductase (B1K264; by sequence model)
- Caldanaerobacter subterraneus subsp. tengcongensis (strain DSM 15242 / JCM 11007 / NBRC 100824 / MB4) (Thermoanaerobacter tengcongensis): argC, N-acetyl-gamma-glutamyl-phosphate reductase (Q8R7B8; by sequence model)
- Caldicellulosiruptor bescii (strain ATCC BAA-1888 / DSM 6725 / KCTC 15123 / Z-1320) (Anaerocellum thermophilum): argC, N-acetyl-gamma-glutamyl-phosphate reductase (B9MR76; by sequence model)
- Caldicellulosiruptor saccharolyticus (strain ATCC 43494 / DSM 8903 / Tp8T 6331): argC, N-acetyl-gamma-glutamyl-phosphate reductase (A4XJN9; by sequence model)
- Campylobacter curvus (strain 525.92): argC, N-acetyl-gamma-glutamyl-phosphate reductase (A7H097; by sequence model)
- Campylobacter hominis (strain ATCC BAA-381 / DSM 21671 / CCUG 45161 / LMG 19568 / NCTC 13146 / CH001A): argC, N-acetyl-gamma-glutamyl-phosphate reductase (A7I2W9; by sequence model)
- Campylobacter jejuni (strain RM1221): argC, N-acetyl-gamma-glutamyl-phosphate reductase (Q5HWN8; by sequence model)
- Campylobacter jejuni subsp. doylei (strain ATCC BAA-1458 / RM4099 / 269.97): argC, N-acetyl-gamma-glutamyl-phosphate reductase (A7H1S3; by sequence model)
- Campylobacter jejuni subsp. jejuni serotype O:2 (strain ATCC 700819 / NCTC 11168): argC, N-acetyl-gamma-glutamyl-phosphate reductase (Q9PIS0; by sequence model)
- Campylobacter jejuni subsp. jejuni serotype O:23/36 (strain 81-176): argC, N-acetyl-gamma-glutamyl-phosphate reductase (A1VXU6; by sequence model)
- Campylobacter jejuni subsp. jejuni serotype O:6 (strain 81116 / NCTC 11828): argC, N-acetyl-gamma-glutamyl-phosphate reductase (A8FK14; by sequence model)
- Candida albicans (Yeast): ARG5,6, Protein ARG5,6, mitochondrial (P78586)
- Caulobacter vibrioides (strain ATCC 19089 / CIP 103742 / CB 15) (Caulobacter crescentus): argC, N-acetyl-gamma-glutamyl-phosphate reductase (Q9A8H5; by sequence model)
- Caulobacter vibrioides (strain NA1000 / CB15N) (Caulobacter crescentus): argC, N-acetyl-gamma-glutamyl-phosphate reductase (B8H555; by sequence model)
- Cellvibrio japonicus (strain Ueda107) (Pseudomonas fluorescens subsp. cellulosa): argC, N-acetyl-gamma-glutamyl-phosphate reductase (B3PL73; by sequence model)
- Cereibacter sphaeroides (strain ATCC 17023 / DSM 158 / JCM 6121 / CCUG 31486 / LMG 2827 / NBRC 12203 / NCIMB 8253 / ATH 2.4.1.) (Rhodobacter sphaeroides): argC, N-acetyl-gamma-glutamyl-phosphate reductase (Q3J277; by sequence model)
- Cereibacter sphaeroides (strain ATCC 17025 / ATH 2.4.3) (Rhodobacter sphaeroides): argC, N-acetyl-gamma-glutamyl-phosphate reductase (A4WQY7; by sequence model)
- Cereibacter sphaeroides (strain ATCC 17029 / ATH 2.4.9) (Rhodobacter sphaeroides): argC, N-acetyl-gamma-glutamyl-phosphate reductase (A3PK36; by sequence model)
- Cereibacter sphaeroides (strain KD131 / KCTC 12085) (Rhodobacter sphaeroides): argC, N-acetyl-gamma-glutamyl-phosphate reductase (B9KSY0; by sequence model)
- Chelativorans sp. (strain BNC1): argC, N-acetyl-gamma-glutamyl-phosphate reductase (Q11J68; by sequence model)
- Chlorobaculum tepidum (strain ATCC 49652 / DSM 12025 / NBRC 103806 / TLS) (Chlorobium tepidum): argC, N-acetyl-gamma-glutamyl-phosphate reductase (Q8KDE3; by sequence model)
- Christiangramia forsetii (strain DSM 17595 / CGMCC 1.15422 / KT0803) (Gramella forsetii): argC, N-acetyl-gamma-glutamyl-phosphate reductase (A0M376; by sequence model)
- Chromobacterium violaceum (strain ATCC 12472 / DSM 30191 / JCM 1249 / CCUG 213 / NBRC 12614 / NCIMB 9131 / NCTC 9757 / MK): argC, N-acetyl-gamma-glutamyl-phosphate reductase (Q7NRT5; by sequence model)
- Citrifermentans bemidjiense (strain ATCC BAA-1014 / DSM 16622 / JCM 12645 / Bem) (Geobacter bemidjiensis): argC, N-acetyl-gamma-glutamyl-phosphate reductase (B5EFN1; by sequence model)
- Clavibacter michiganensis subsp. michiganensis (strain NCPPB 382): argC, N-acetyl-gamma-glutamyl-phosphate reductase (A5CSI9; by sequence model)
- Clavibacter sepedonicus (Clavibacter michiganensis subsp. sepedonicus): argC, N-acetyl-gamma-glutamyl-phosphate reductase (B0RHD0; by sequence model)
- Clostridium acetobutylicum (strain ATCC 824 / DSM 792 / JCM 1419 / IAM 19013 / LMG 5710 / NBRC 13948 / NRRL B-527 / VKM B-1787 / 2291 / W): argC, N-acetyl-gamma-glutamyl-phosphate reductase (Q97GH7; by sequence model)
- Clostridium beijerinckii (strain ATCC 51743 / NCIMB 8052) (Clostridium acetobutylicum): argC, N-acetyl-gamma-glutamyl-phosphate reductase (A6M1Z6; by sequence model)
- Clostridium botulinum (strain Alaska E43 / Type E3): argC, N-acetyl-gamma-glutamyl-phosphate reductase (B2UYI2; by sequence model)
- Clostridium botulinum (strain Eklund 17B / Type B): argC, N-acetyl-gamma-glutamyl-phosphate reductase (B2TQ25; by sequence model)
- Clostridium kluyveri (strain ATCC 8527 / DSM 555 / NBRC 12016 / NCIMB 10680 / K1): argC, N-acetyl-gamma-glutamyl-phosphate reductase (A5N8G4; by sequence model)
- Clostridium kluyveri (strain NBRC 12016): argC, N-acetyl-gamma-glutamyl-phosphate reductase (B9E1X0; by sequence model)
- Clostridium novyi (strain NT): argC, N-acetyl-gamma-glutamyl-phosphate reductase (A0Q1F0; by sequence model)
- Corynebacterium aurimucosum (strain ATCC 700975 / DSM 44827 / CIP 107346 / CN-1) (Corynebacterium nigricans): argC, N-acetyl-gamma-glutamyl-phosphate reductase (C3PGJ1; by sequence model)
- Corynebacterium diphtheriae (strain ATCC 700971 / NCTC 13129 / Biotype gravis): argC, N-acetyl-gamma-glutamyl-phosphate reductase (Q6NHH0; by sequence model)
- Corynebacterium efficiens (strain DSM 44549 / YS-314 / AJ 12310 / JCM 11189 / NBRC 100395): argC, N-acetyl-gamma-glutamyl-phosphate reductase (Q8FTN5; by sequence model)
- Corynebacterium glutamicum (strain ATCC 13032 / DSM 20300 / JCM 1318 / BCRC 11384 / CCUG 27702 / LMG 3730 / NBRC 12168 / NCIMB 10025 / NRRL B-2784 / 534): argC, N-acetyl-gamma-glutamyl-phosphate reductase (Q59279; by sequence model)
- Corynebacterium glutamicum (strain R): argC, N-acetyl-gamma-glutamyl-phosphate reductase (A4QDY8; by sequence model)
- Corynebacterium kroppenstedtii (strain DSM 44385 / JCM 11950 / CIP 105744 / CCUG 35717): argC, N-acetyl-gamma-glutamyl-phosphate reductase (C4LID5; by sequence model)
- Crocosphaera subtropica (strain ATCC 51142 / BH68) (Cyanothece sp. (strain ATCC 51142)): argC, N-acetyl-gamma-glutamyl-phosphate reductase (B1WYI6; by sequence model)
- Cyanothece sp. (strain PCC 7425 / ATCC 29141): argC, N-acetyl-gamma-glutamyl-phosphate reductase (B8HY92; by sequence model)
- Dehalococcoides mccartyi (strain ATCC BAA-2100 / JCM 16839 / KCTC 5957 / BAV1): argC, N-acetyl-gamma-glutamyl-phosphate reductase (A5FPC2; by sequence model)
- Dehalococcoides mccartyi (strain ATCC BAA-2266 / KCTC 15142 / 195) (Dehalococcoides ethenogenes (strain 195)): argC, N-acetyl-gamma-glutamyl-phosphate reductase (Q3Z629; by sequence model)
- Dehalococcoides mccartyi (strain CBDB1): argC, N-acetyl-gamma-glutamyl-phosphate reductase (Q3ZZX5; by sequence model)
- Deinococcus deserti (strain DSM 17065 / CIP 109153 / LMG 22923 / VCD115): argC, N-acetyl-gamma-glutamyl-phosphate reductase (C1D141; by sequence model)
- Deinococcus geothermalis (strain DSM 11300 / CIP 105573 / AG-3a): argC, N-acetyl-gamma-glutamyl-phosphate reductase (Q1IXY5; by sequence model)
- Deinococcus radiodurans (strain ATCC 13939 / DSM 20539 / JCM 16871 / CCUG 27074 / LMG 4051 / NBRC 15346 / NCIMB 9279 / VKM B-1422 / R1): argC, N-acetyl-gamma-glutamyl-phosphate reductase (Q9RY72; by sequence model)
- Desulforamulus reducens (strain ATCC BAA-1160 / DSM 100696 / MI-1) (Desulfotomaculum reducens): argC, N-acetyl-gamma-glutamyl-phosphate reductase (A4J167; by sequence model)
- Desulforapulum autotrophicum (strain ATCC 43914 / DSM 3382 / VKM B-1955 / HRM2) (Desulfobacterium autotrophicum): argC, N-acetyl-gamma-glutamyl-phosphate reductase (C0QI21; by sequence model)
- Desulforudis audaxviator (strain MP104C): argC, N-acetyl-gamma-glutamyl-phosphate reductase (B1I1C5; by sequence model)
- Desulfotalea psychrophila (strain LSv54 / DSM 12343): argC, N-acetyl-gamma-glutamyl-phosphate reductase (Q6ANM0; by sequence model)
- Dictyoglomus thermophilum (strain ATCC 35947 / DSM 3960 / H-6-12): argC, N-acetyl-gamma-glutamyl-phosphate reductase (B5YAL8; by sequence model)
- Dictyoglomus turgidum (strain DSM 6724 / Z-1310): argC, N-acetyl-gamma-glutamyl-phosphate reductase (B8E0N8; by sequence model)
- Dictyostelium discoideum (Social amoeba): argC, Bifunctional protein argC, mitochondrial (Q54M18)
- Ectopseudomonas mendocina (strain ymp) (Pseudomonas mendocina): argC, N-acetyl-gamma-glutamyl-phosphate reductase (A4XZB4; by sequence model)
- Ehrlichia canis (strain Jake): argC, N-acetyl-gamma-glutamyl-phosphate reductase (Q3YR04; by sequence model)
- Ehrlichia chaffeensis (strain ATCC CRL-10679 / Arkansas): argC, N-acetyl-gamma-glutamyl-phosphate reductase (Q2GFI0; by sequence model)
- Ehrlichia ruminantium (strain Gardel): argC, N-acetyl-gamma-glutamyl-phosphate reductase (Q5FGD5; by sequence model)
- Ehrlichia ruminantium (strain Welgevonden): argC, N-acetyl-gamma-glutamyl-phosphate reductase (Q5HA98; by sequence model)
- Endomicrobium trichonymphae: argC, N-acetyl-gamma-glutamyl-phosphate reductase (B1GYR2; by sequence model)
- Escherichia coli O157:H7: argC, N-acetyl-gamma-glutamyl-phosphate reductase (Q8X732; by sequence model)
- Escherichia coli O6:H1 (strain CFT073 / ATCC 700928 / UPEC): argC, N-acetyl-gamma-glutamyl-phosphate reductase (P59306; by sequence model)
- Exiguobacterium artemiae (strain DSM 17290 / CCUG 55495 / CIP 109462 / JCM 13490 / 255-15) (Exiguobacterium sibiricum): argC, N-acetyl-gamma-glutamyl-phosphate reductase (B1YJL9; by sequence model)
- Flavobacterium johnsoniae (strain ATCC 17061 / DSM 2064 / JCM 8514 / BCRC 14874 / CCUG 350202 / NBRC 14942 / NCIMB 11054 / UW101) (Cytophaga johnsonae): argC, N-acetyl-gamma-glutamyl-phosphate reductase (A5FEC6; by sequence model)
- Frankia casuarinae (strain DSM 45818 / CECT 9043 / HFP020203 / CcI3): argC, N-acetyl-gamma-glutamyl-phosphate reductase (Q2J860; by sequence model)
- Geobacillus kaustophilus (strain HTA426): argC, N-acetyl-gamma-glutamyl-phosphate reductase (Q5L1V5; by sequence model)
- Geobacillus sp. (strain WCH70): argC, N-acetyl-gamma-glutamyl-phosphate reductase (C5D764; by sequence model)
- Geobacillus stearothermophilus (Bacillus stearothermophilus): argC, N-acetyl-gamma-glutamyl-phosphate reductase (Q07906; by sequence model)
- Geobacillus thermodenitrificans (strain NG80-2): argC, N-acetyl-gamma-glutamyl-phosphate reductase (A4IL46; by sequence model)
- Geobacter metallireducens (strain ATCC 53774 / DSM 7210 / GS-15): argC, N-acetyl-gamma-glutamyl-phosphate reductase (Q39Y23; by sequence model)
- Geobacter sp. (strain M21): argC, N-acetyl-gamma-glutamyl-phosphate reductase (C6E4S6; by sequence model)
- Geobacter sulfurreducens (strain ATCC 51573 / DSM 12127 / PCA): argC, N-acetyl-gamma-glutamyl-phosphate reductase (Q748X6; by sequence model)
- Geotalea daltonii (strain DSM 22248 / JCM 15807 / FRC-32) (Geobacter daltonii): argC, N-acetyl-gamma-glutamyl-phosphate reductase (B9M6W2; by sequence model)
- Geotalea uraniireducens (strain Rf4) (Geobacter uraniireducens): argC, N-acetyl-gamma-glutamyl-phosphate reductase (A5GAY8; by sequence model)
- Gillisella ampelina (strain ATCC BAA-846 / DSM 112012 / S4) (Agrobacterium vitis): argC, N-acetyl-gamma-glutamyl-phosphate reductase (B9JVB9; by sequence model)
- Gloeobacter violaceus (strain ATCC 29082 / PCC 7421): argC, N-acetyl-gamma-glutamyl-phosphate reductase (Q7NE70; by sequence model)
- Gloeothece citriformis (strain PCC 7424) (Cyanothece sp. (strain PCC 7424)): argC, N-acetyl-gamma-glutamyl-phosphate reductase (B7KF19; by sequence model)
- Halalkalibacterium halodurans (strain ATCC BAA-125 / DSM 18197 / FERM 7344 / JCM 9153 / C-125) (Bacillus halodurans): argC, N-acetyl-gamma-glutamyl-phosphate reductase (Q9K8V2; by sequence model)
- Halorhodospira halophila (strain DSM 244 / SL1) (Ectothiorhodospira halophila (strain DSM 244 / SL1)): argC, N-acetyl-gamma-glutamyl-phosphate reductase (A1WVE4; by sequence model)
- Halothermothrix orenii (strain H 168 / OCM 544 / DSM 9562): argC, N-acetyl-gamma-glutamyl-phosphate reductase (B8D1G6; by sequence model)
- Heliobacterium modesticaldum (strain ATCC 51547 / Ice1): argC, N-acetyl-gamma-glutamyl-phosphate reductase (B0TCA6; by sequence model)
- Herminiimonas arsenicoxydans: argC, N-acetyl-gamma-glutamyl-phosphate reductase (A4G1T4; by sequence model)
- Idiomarina loihiensis (strain ATCC BAA-735 / DSM 15497 / L2-TR): argC, N-acetyl-gamma-glutamyl-phosphate reductase (Q5QX02; by sequence model)
- Jannaschia sp. (strain CCS1): argC, N-acetyl-gamma-glutamyl-phosphate reductase (Q28PV9; by sequence model)
- Janthinobacterium sp. (strain Marseille) (Minibacterium massiliensis): argC, N-acetyl-gamma-glutamyl-phosphate reductase (A6SUN9; by sequence model)
- Karelsulcia muelleri (strain GWSS) (Sulcia muelleri): argC, N-acetyl-gamma-glutamyl-phosphate reductase (A8Z5X3; by sequence model)
- Kosmotoga olearia (strain ATCC BAA-1733 / DSM 21960 / TBF 19.5.1): argC, N-acetyl-gamma-glutamyl-phosphate reductase (C5CHW7; by sequence model)
- Lachnoclostridium phytofermentans (strain ATCC 700394 / DSM 18823 / ISDg) (Clostridium phytofermentans): argC, N-acetyl-gamma-glutamyl-phosphate reductase (A9KHN1; by sequence model)
- Lachnospira eligens (strain ATCC 27750 / DSM 3376 / VPI C15-48 / C15-B4) (Eubacterium eligens): argC, N-acetyl-gamma-glutamyl-phosphate reductase (C4Z4C2; by sequence model)
- Lactiplantibacillus plantarum (strain ATCC BAA-793 / NCIMB 8826 / WCFS1) (Lactobacillus plantarum): argC2, N-acetyl-gamma-glutamyl-phosphate reductase 2 (O08318; by sequence model); argC1, N-acetyl-gamma-glutamyl-phosphate reductase 1 (P59391; by sequence model)
- Lactococcus lactis subsp. lactis (strain IL1403) (Streptococcus lactis): argC, N-acetyl-gamma-glutamyl-phosphate reductase (Q9CHD5; by sequence model)
- Laribacter hongkongensis (strain HLHK9): argC, N-acetyl-gamma-glutamyl-phosphate reductase (C1D5B2; by sequence model)
- Leifsonia xyli subsp. xyli (strain CTCB07): argC, N-acetyl-gamma-glutamyl-phosphate reductase (Q6AGD3; by sequence model)
- Leptospira borgpetersenii serovar Hardjo-bovis (strain JB197): argC, N-acetyl-gamma-glutamyl-phosphate reductase (Q04T45; by sequence model)
- Leptospira borgpetersenii serovar Hardjo-bovis (strain L550): argC, N-acetyl-gamma-glutamyl-phosphate reductase (Q051G7; by sequence model)
- Leptospira interrogans serogroup Icterohaemorrhagiae serovar Lai (strain 56601): argC, N-acetyl-gamma-glutamyl-phosphate reductase (P59307; by sequence model)
- Leptospira interrogans serogroup Icterohaemorrhagiae serovar copenhageni (strain Fiocruz L1-130): argC, N-acetyl-gamma-glutamyl-phosphate reductase (Q72RJ9; by sequence model)
- Limosilactobacillus fermentum (strain NBRC 3956 / LMG 18251) (Lactobacillus fermentum): argC, N-acetyl-gamma-glutamyl-phosphate reductase (B2GBN0; by sequence model)
- Listeria innocua serovar 6a (strain ATCC BAA-680 / CLIP 11262): argC, N-acetyl-gamma-glutamyl-phosphate reductase (Q92BB7; by sequence model)
- Listeria monocytogenes serotype 4a (strain HCC23): argC, N-acetyl-gamma-glutamyl-phosphate reductase (B8DHF0; by sequence model)
- Listeria monocytogenes serotype 4b (strain CLIP80459): argC, N-acetyl-gamma-glutamyl-phosphate reductase (C1KVN8; by sequence model)
- Listeria monocytogenes serotype 4b (strain F2365): argC, N-acetyl-gamma-glutamyl-phosphate reductase (Q71Z76; by sequence model)
- Listeria monocytogenes serovar 1/2a (strain ATCC BAA-679 / EGD-e): argC, N-acetyl-gamma-glutamyl-phosphate reductase (Q8Y6U1; by sequence model)
- Listeria welshimeri serovar 6b (strain ATCC 35897 / DSM 20650 / CCUG 15529 / CIP 8149 / NCTC 11857 / SLCC 5334 / V8): argC, N-acetyl-gamma-glutamyl-phosphate reductase (A0AJ40; by sequence model)
- Magnetococcus marinus (strain ATCC BAA-1437 / JCM 17883 / MC-1): argC, N-acetyl-gamma-glutamyl-phosphate reductase (A0L482; by sequence model)
- Marinobacter nauticus (strain ATCC 700491 / DSM 11845 / VT8) (Marinobacter aquaeolei): argC, N-acetyl-gamma-glutamyl-phosphate reductase (A1TYH0; by sequence model)
- Mesorhizobium japonicum (strain LMG 29417 / CECT 9101 / MAFF 303099) (Mesorhizobium loti (strain MAFF 303099)): argC, N-acetyl-gamma-glutamyl-phosphate reductase (Q982X3; by sequence model)
- Methanobrevibacter smithii (strain ATCC 35061 / DSM 861 / OCM 144 / PS): argC, N-acetyl-gamma-glutamyl-phosphate reductase (A5ULI7; by sequence model)
- Methanocaldococcus jannaschii (strain ATCC 43067 / DSM 2661 / JAL-1 / JCM 10045 / NBRC 100440) (Methanococcus jannaschii): argC, N-acetyl-gamma-glutamyl-phosphate reductase (Q58496; by sequence model)
- Methanocella arvoryzae (strain DSM 22066 / NBRC 105507 / MRE50): argC, N-acetyl-gamma-glutamyl-phosphate reductase (Q0W932; by sequence model)
- Methanococcus aeolicus (strain ATCC BAA-1280 / DSM 17508 / OCM 812 / Nankai-3): argC, N-acetyl-gamma-glutamyl-phosphate reductase (A6UWL8; by sequence model)
- Methanococcus maripaludis (strain C5 / ATCC BAA-1333): argC, N-acetyl-gamma-glutamyl-phosphate reductase (A4G075; by sequence model)
- Methanococcus maripaludis (strain C6 / ATCC BAA-1332): argC, N-acetyl-gamma-glutamyl-phosphate reductase (A9A8I0; by sequence model)
